Summary of the signal transduction pathways through which acupuncture treats nervous system diseases
Effect of Acupuncture on the p38 Signaling Pathway in Several Nervous System Diseases: A Systematic Review. Tzu-Hsuan Wei, et al. Int J Mol Sci. 2020 Jul;21(13):4693. PMC7370084, Figure 1

Summary of the signal transduction pathways through which acupuncture treats nervous system diseases. Acupuncture is applied on acupoints and results in de qi, evoking the excitation of cell membrane receptors, such as the Tyrosine receptor kinase and TLR/ligand, and subsequently producing signal transduction. AC: adenyl cyclase; Akt: protein kinase B; AMPK: AMP-activated protein kinase; ASK-1: apoptosis signal-regulating kinase 1; Bad: Bcl-2-associated death promoter; Bax: Bcl-2 associated X; Bcl-2: B-cell lymphoma 2; Bcl2-xl: B-cell lymphomaextralarge; cAMP: cyclic adenosine monophosphate; CREB: cAMP response element-binding protein; ERK: extracellular signal-regulated kinase; IP3: inositol triphosphate; JNK: c-Jun N-terminal kinases; Elk-1: erythroblast transformation specific (ETS) like-1 protein; Max: a transcription factor coded by the myc-associated factor X; MEF: myocyte-enhancing factor; MEK: MEK kinase; MEKK: MK kinase kinase; MSK: mitogen- and stress-activated protein kinase; Myc: a group of transcription factors coded by regulator genes and a proto-oncogene called Myc; MyD88: myeloid differentiation primary response 88; TLRs: Toll-like receptors; NF-κB: nuclear factor kappa B; Pax6: a paired-box protein encoded by the master gene Pax-6; PI3K: phosphatidylinositol-4,5-bisphosphate 3-kinase; PKA: protein kinase A; PKC: protein kinase C; ATF: activating transcription factor; AP-1: activator protein; CHOP: C/EBP homologous; Stat1: signal transducer and activator of transcription 1.

Text mining of the figure suggests these Homo sapiens genes: TLR4, MYD88, BAD, BAX, ATF1, STAT1, ELK1, MYC, MAX
